Methyl Parathion
Gallus gallus, Comparative Toxicogenomics Database, MeSH D008743

Methyl Parathion results in decreased activity of protein:
- ACHE (PMID 3868356)

Interactions in context:
- Methyl Parathion inhibits the reaction [[6-fluorotestosterone co-treated with Norgestrel] binds to and results in increased activity of AR protein] (PMID 33049310)
- Methyl Parathion binds to and results in increased activity of ESR1 protein (PMID 33049310)
